Curated chemical-gene interactions, Comparative Toxicogenomics Database
Organism: Rattus norvegicus

The compound results in decreased activity of protein:
- Cdk2 (PMID 15124910)

The compound results in increased phosphorylation of protein:
- Nefm (PMID 18722528)

Interactions in context:
- the compound inhibits the reaction [hexabrominated diphenyl ether 153 results in decreased activity of ACHE protein] (PMID 29621559)
- the compound inhibits the reaction [Ammonium Chloride results in increased activity of CASP3 protein] (PMID 18722528)
- the compound inhibits the reaction [Sevoflurane results in increased cleavage of CASP3 protein] (PMID 33548343)
- [the compound results in decreased activity of CDK2 protein] inhibits the reaction [TAF1 protein results in decreased susceptibility to Doxorubicin] (PMID 15124910)
- the compound affects the reaction [hexabrominated diphenyl ether 153 affects the activity of CDK5 protein] (PMID 28559121)
- the compound inhibits the reaction [Levodopa results in increased expression of CDK5 protein] (PMID 20504213)
- the compound inhibits the reaction [Sevoflurane results in increased expression of CDKN1A protein] (PMID 33548343)
- the compound inhibits the reaction [hexabrominated diphenyl ether 153 results in decreased activity of CHAT protein] (PMID 29621559)
- DPYSL2 protein affects the reaction [the compound inhibits the reaction [Sevoflurane results in decreased expression of DBN1 protein]] (PMID 33548343)
- the compound inhibits the reaction [Sevoflurane results in decreased expression of DBN1 protein] (PMID 33548343)
- DPYSL2 protein affects the reaction [the compound inhibits the reaction [Sevoflurane results in decreased expression of DLG4 protein]] (PMID 33548343)
- the compound inhibits the reaction [Sevoflurane results in decreased expression of DLG4 protein] (PMID 33548343)
- DPYSL2 protein affects the reaction [the compound inhibits the reaction [Sevoflurane results in decreased expression of SYP protein]] (PMID 33548343)
- the compound inhibits the reaction [Sevoflurane results in increased phosphorylation of DPYSL2 protein] (PMID 33548343)
- the compound inhibits the reaction [Doxorubicin results in increased phosphorylation of FOXO1 protein] (PMID 32075913)
- the compound inhibits the reaction [Cocaine results in decreased phosphorylation of GRIA1 protein] (PMID 11268215)
- the compound results in increased phosphorylation of and results in increased activity of MAPK1 protein (PMID 18722528)
- the compound results in increased phosphorylation of and results in increased activity of MAPK3 protein (PMID 18722528)
- the compound inhibits the reaction [Ammonium Chloride results in decreased expression of NEFM protein] (PMID 18722528)
- the compound inhibits the reaction [hexabrominated diphenyl ether 153 results in decreased expression of NGF protein] (PMID 29621559)
- the compound inhibits the reaction [hexabrominated diphenyl ether 153 results in decreased expression of NTF3 protein] (PMID 29621559)
- the compound inhibits the reaction [hexabrominated diphenyl ether 153 results in decreased expression of NTF4 protein] (PMID 29621559)
- the compound affects the reaction [Cocaine affects the phosphorylation of PPP1R1B protein] (PMID 11268215)
- the compound inhibits the reaction [Sevoflurane results in decreased expression of SYP protein] (PMID 33548343)
- the compound inhibits the reaction [Benzo(a)pyrene results in increased phosphorylation of TP53 protein] (PMID 34529316)

Effects on cell and tissue processes:
- the compound inhibits the reaction [Benzo(a)pyrene results in increased apoptotic process], in Brain, Neurons, Cells, Cultured (PMID 34529316)
- the compound inhibits the reaction [Colchicine results in increased apoptotic process], in Cerebellum, Neurons (PMID 12941380)
- the compound inhibits the reaction [hexabrominated diphenyl ether 153 results in increased apoptotic process], in Brain, Neurons, Cells, Cultured (PMID 28559121, 29621559)
- the compound inhibits the reaction [lead acetate affects chemical synaptic transmission], in Hippocampus, Neurons, Cells, Cultured (PMID 30121340)
- the compound inhibits the reaction [Sevoflurane results in decreased dendrite arborization], in CA1 Region, Hippocampal, Pyramidal Cells, Dendrites (PMID 33548343)
- the compound inhibits the reaction [Sevoflurane results in decreased dendrite arborization], in CA3 Region, Hippocampal, Pyramidal Cells, Dendrites (PMID 33548343)
- the compound inhibits the reaction [Sevoflurane results in decreased dendrite arborization], in Dentate Gyrus, Pyramidal Cells, Dendrites (PMID 33548343)
- the compound inhibits the reaction [Sevoflurane results in decreased dendritic spine morphogenesis], in CA1 Region, Hippocampal, Pyramidal Cells, Dendrites (PMID 33548343)
- the compound inhibits the reaction [Sevoflurane results in decreased dendritic spine morphogenesis], in CA3 Region, Hippocampal, Pyramidal Cells, Dendrites (PMID 33548343)
- the compound inhibits the reaction [Sevoflurane results in decreased dendritic spine morphogenesis], in Dentate Gyrus, Pyramidal Cells, Dendrites (PMID 33548343)
- the compound inhibits the reaction [lead acetate affects inhibitory postsynaptic potential], in Hippocampus, Neurons, Cells, Cultured (PMID 30121340)
- the compound inhibits the reaction [hexabrominated diphenyl ether 153 results in increased lactate dehydrogenase activity], in Brain, Neurons, Cells, Cultured (PMID 28559121, 29621559)
- the compound inhibits the reaction [Propofol results in decreased learning or memory], in Hippocampus (PMID 31187143)
- DPYSL2 protein affects the reaction [the compound inhibits the reaction [Sevoflurane results in decreased long-term synaptic potentiation]], in Hippocampus (PMID 33548343)
- the compound inhibits the reaction [Sevoflurane results in decreased long-term synaptic potentiation], in Hippocampus (PMID 33548343)
- DPYSL2 protein affects the reaction [the compound inhibits the reaction [Sevoflurane results in decreased memory]] (PMID 33548343)
- the compound inhibits the reaction [Sevoflurane results in decreased memory] (PMID 33548343)
- the compound inhibits the reaction [lead acetate affects mini excitatory postsynaptic potential], in Hippocampus, Neurons, Cells, Cultured (PMID 30121340)
- the compound inhibits the reaction [Propofol results in increased negative regulation of cell population proliferation], in Dentate Gyrus, Neurons (PMID 31187143)
- the compound inhibits the reaction [Propofol results in increased positive regulation of hippocampal neuron apoptotic process], in Hippocampus, Neurons, Astrocytes (PMID 31187143)

Compound: Roscovitine (MeSH D000077546)
